Organism: Wolinella succinogenes (strain ATCC 29543 / DSM 1740 / CCUG 13145 / JCM 31913 / LMG 7466 / NCTC 11488 / FDC 602W) (Vibrio succinogenes)

Sub-pathway: L-serine from 3-phospho-D-glycerate
Step 3 of 3: Phosphoserine phosphatase, gene SERB (WS2081), UniProt Q7M7U5, EC 3.1.3.3
  O-phospho-L-serine + H2O = L-serine + phosphate [RHEA:21208] PMID:25848029
  O-phospho-D-serine + H2O = D-serine + phosphate [RHEA:24873] PMID:25848029
  Cofactors: Mg(2+)
  Evidence for the pathway: curator inference

Pathway: L-serine biosynthesis (amino-acid biosynthesis) in Wolinella succinogenes (strain ATCC 29543 / DSM 1740 / CCUG 13145 / JCM 31913 / LMG 7466 / NCTC 11488 / FDC 602W) (Vibrio succinogenes).
